Curated chemical-gene interactions, Comparative Toxicogenomics Database (part 2 of 11)
Organism: Mus musculus

- [bisphenol A co-treated with Diethylhexyl Phthalate co-treated with the compound co-treated with butylbenzyl phthalate co-treated with diethyl phthalate co-treated with di-n-octyl phthalate co-treated with diisodecyl phthalate co-treated with diisononyl phthalate] results in decreased expression of ACOX1 mRNA (PMID 35739755)
- [the compound co-treated with Nanotubes, Carbon] results in increased expression of ACOX1 protein (PMID 38285958)
- [diethyl phthalate co-treated with Diethylhexyl Phthalate co-treated with diisononyl phthalate co-treated with the compound co-treated with diisobutyl phthalate co-treated with butylbenzyl phthalate] affects the expression of ACSBG1 mRNA (PMID 39150890)
- [diethyl phthalate co-treated with Diethylhexyl Phthalate co-treated with diisononyl phthalate co-treated with the compound co-treated with diisobutyl phthalate co-treated with butylbenzyl phthalate] affects the expression of ACSF2 mRNA (PMID 39150890)
- [diethyl phthalate co-treated with Diethylhexyl Phthalate co-treated with diisononyl phthalate co-treated with the compound co-treated with diisobutyl phthalate co-treated with butylbenzyl phthalate] affects the expression of ACSS1 mRNA (PMID 39150890)
- [bisphenol A co-treated with Diethylhexyl Phthalate co-treated with the compound co-treated with butylbenzyl phthalate co-treated with diethyl phthalate co-treated with di-n-octyl phthalate co-treated with diisodecyl phthalate co-treated with diisononyl phthalate] results in increased expression of ACTA2 mRNA (PMID 35739755)
- [bisphenol A co-treated with Diethylhexyl Phthalate co-treated with the compound co-treated with butylbenzyl phthalate co-treated with diethyl phthalate co-treated with di-n-octyl phthalate co-treated with diisodecyl phthalate co-treated with diisononyl phthalate] results in increased expression of ACTA2 protein (PMID 35739755)
- [diethyl phthalate co-treated with Diethylhexyl Phthalate co-treated with the compound co-treated with diisononyl phthalate co-treated with diisobutyl phthalate co-treated with butylbenzyl phthalate] affects the reaction [CGA protein results in increased expression of ADAMTS1 mRNA] (PMID 33316053)
- [diethyl phthalate co-treated with Diethylhexyl Phthalate co-treated with the compound co-treated with diisononyl phthalate co-treated with diisobutyl phthalate co-treated with butylbenzyl phthalate] inhibits the reaction [CGA protein results in increased expression of ADAMTS1 mRNA] (PMID 33316053)
- [diethyl phthalate co-treated with Diethylhexyl Phthalate co-treated with diisononyl phthalate co-treated with the compound co-treated with diisobutyl phthalate co-treated with butylbenzyl phthalate] affects the expression of ADAMTS2 mRNA (PMID 39150890)
- [Diethylhexyl Phthalate co-treated with the compound co-treated with butylbenzyl phthalate co-treated with 4-nonylphenol co-treated with 4-tert-octylphenol] results in increased expression of ADAR mRNA (PMID 28611354)
- [diethyl phthalate co-treated with Diethylhexyl Phthalate co-treated with diisononyl phthalate co-treated with the compound co-treated with diisobutyl phthalate co-treated with butylbenzyl phthalate] affects the expression of ADGRL1 mRNA (PMID 39150890)
- [the compound results in increased abundance of monobutyl phthalate] which affects the expression of ADH1 mRNA (PMID 34175954)
- [diethyl phthalate co-treated with the compound co-treated with diisobutyl phthalate co-treated with Diethylhexyl Phthalate co-treated with butylbenzyl phthalate co-treated with diisononyl phthalate] results in increased expression of ADIPOQ mRNA (PMID 37021957)
- [diethyl phthalate co-treated with Diethylhexyl Phthalate co-treated with the compound co-treated with diisobutyl phthalate co-treated with diisononyl phthalate co-treated with butylbenzyl phthalate] results in decreased secretion of ADIPOQ protein (PMID 38954831)
- [diethyl phthalate co-treated with the compound co-treated with diisobutyl phthalate co-treated with Diethylhexyl Phthalate co-treated with butylbenzyl phthalate co-treated with diisononyl phthalate] results in decreased expression of ADRB3 mRNA (PMID 37021957)
- [diethyl phthalate co-treated with Diethylhexyl Phthalate co-treated with diisononyl phthalate co-treated with the compound co-treated with diisobutyl phthalate co-treated with butylbenzyl phthalate] affects the expression of AKAP1 mRNA (PMID 39150890)
- AKT1 protein affects the reaction [AKT activator SC79 inhibits the reaction [the compound results in decreased expression of BCL2 protein]] (PMID 30952838)
- AKT1 protein affects the reaction [AKT activator SC79 inhibits the reaction [the compound results in decreased phosphorylation of MTOR protein]] (PMID 30952838)
- AKT1 protein affects the reaction [AKT activator SC79 inhibits the reaction [the compound results in increased cleavage of CASP3 protein]] (PMID 30952838)
- AKT1 protein affects the reaction [AKT activator SC79 inhibits the reaction [the compound results in increased expression of BAX protein]] (PMID 30952838)
- AKT1 protein affects the reaction [AKT activator SC79 inhibits the reaction [the compound results in increased expression of H2AX protein]] (PMID 30952838)
- AKT activator SC79 inhibits the reaction [the compound results in decreased phosphorylation of AKT1 protein] (PMID 30952838)
- [bisphenol A co-treated with Diethylhexyl Phthalate co-treated with the compound co-treated with butylbenzyl phthalate co-treated with diethyl phthalate co-treated with di-n-octyl phthalate co-treated with diisodecyl phthalate co-treated with diisononyl phthalate] results in increased phosphorylation of AKT1 protein (PMID 35739755)
- the compound promotes the reaction [Diethylhexyl Phthalate results in decreased expression of AKT1 mRNA] (PMID 33091774)
- the compound promotes the reaction [Diethylhexyl Phthalate results in decreased phosphorylation of AKT1 protein] (PMID 33091774)
- ginsenoside Rg1 inhibits the reaction [the compound results in decreased expression of AKT1 mRNA] (PMID 33331133)
- ginsenoside Rg1 inhibits the reaction [the compound results in decreased phosphorylation of AKT1 protein] (PMID 33331133)
- MK 2206 inhibits the reaction [AKT activator SC79 inhibits the reaction [the compound results in decreased phosphorylation of AKT1 protein]] (PMID 30952838)
- PTEN protein affects the reaction [the compound results in decreased phosphorylation of AKT1 protein] (PMID 30952838)
- [bisphenol A co-treated with Diethylhexyl Phthalate co-treated with the compound co-treated with butylbenzyl phthalate co-treated with diethyl phthalate co-treated with di-n-octyl phthalate co-treated with diisodecyl phthalate co-treated with diisononyl phthalate] results in increased phosphorylation of AKT2 protein (PMID 35739755)
- [bisphenol A co-treated with Diethylhexyl Phthalate co-treated with the compound co-treated with butylbenzyl phthalate co-treated with diethyl phthalate co-treated with di-n-octyl phthalate co-treated with diisodecyl phthalate co-treated with diisononyl phthalate] results in increased phosphorylation of AKT3 protein (PMID 35739755)
- [the compound co-treated with Nanotubes, Carbon] results in increased expression of ALAD protein (PMID 34864091)
- [the compound results in increased abundance of monobutyl phthalate] which affects the expression of ALDH1A1 mRNA (PMID 34175954)
- [diethyl phthalate co-treated with Diethylhexyl Phthalate co-treated with the compound co-treated with diisononyl phthalate co-treated with diisobutyl phthalate co-treated with butylbenzyl phthalate] results in increased expression of ALDH1A1 mRNA (PMID 30768133)
- [diethyl phthalate co-treated with Diethylhexyl Phthalate co-treated with diisononyl phthalate co-treated with the compound co-treated with diisobutyl phthalate co-treated with butylbenzyl phthalate] affects the expression of ALDH1A2 mRNA (PMID 39150890)
- the compound inhibits the reaction [Vitamin A results in increased expression of ALP1 mRNA] (PMID 27532513)
- [bisphenol A co-treated with Diethylhexyl Phthalate co-treated with the compound co-treated with butylbenzyl phthalate co-treated with diethyl phthalate co-treated with di-n-octyl phthalate co-treated with diisodecyl phthalate co-treated with diisononyl phthalate] results in increased expression of ALPL protein (PMID 35739755)
- [diethyl phthalate co-treated with Diethylhexyl Phthalate co-treated with diisononyl phthalate co-treated with the compound co-treated with diisobutyl phthalate co-treated with butylbenzyl phthalate] affects the expression of AMPD3 mRNA (PMID 39150890)
- [diethyl phthalate co-treated with Diethylhexyl Phthalate co-treated with the compound co-treated with diisobutyl phthalate co-treated with diisononyl phthalate co-treated with butylbenzyl phthalate] results in decreased secretion of ANGPT2 protein (PMID 38954831)
- [diethyl phthalate co-treated with Diethylhexyl Phthalate co-treated with the compound co-treated with diisobutyl phthalate co-treated with diisononyl phthalate co-treated with butylbenzyl phthalate] results in decreased secretion of ANGPTL3 protein (PMID 38954831)
- [diethyl phthalate co-treated with Diethylhexyl Phthalate co-treated with diisononyl phthalate co-treated with the compound co-treated with diisobutyl phthalate co-treated with butylbenzyl phthalate] results in increased expression of ANGPTL4 mRNA (PMID 39150890)
- [diethyl phthalate co-treated with Diethylhexyl Phthalate co-treated with diisononyl phthalate co-treated with the compound co-treated with diisobutyl phthalate co-treated with butylbenzyl phthalate] affects the expression of ANKRD50 mRNA (PMID 39150890)
- [the compound co-treated with Nanotubes, Carbon] results in increased expression of ANP32E protein (PMID 34864091)
- [diethyl phthalate co-treated with Diethylhexyl Phthalate co-treated with diisononyl phthalate co-treated with the compound co-treated with diisobutyl phthalate co-treated with butylbenzyl phthalate] affects the expression of ANPEP mRNA (PMID 39150890)
- [diethyl phthalate co-treated with Diethylhexyl Phthalate co-treated with diisononyl phthalate co-treated with the compound co-treated with diisobutyl phthalate co-treated with butylbenzyl phthalate] affects the expression of ANTXR1 mRNA (PMID 39150890)
- [bisphenol A co-treated with Diethylhexyl Phthalate co-treated with diethyl phthalate co-treated with diisononyl phthalate co-treated with di-n-octyl phthalate co-treated with the compound co-treated with butylbenzyl phthalate co-treated with diisodecyl phthalate] results in increased expression of APAF1 mRNA (PMID 37364641)
- [diethyl phthalate co-treated with Diethylhexyl Phthalate co-treated with diisononyl phthalate co-treated with the compound co-treated with diisobutyl phthalate co-treated with butylbenzyl phthalate] affects the expression of APC2 mRNA (PMID 39150890)
- [diethyl phthalate co-treated with Diethylhexyl Phthalate co-treated with diisononyl phthalate co-treated with the compound co-treated with diisobutyl phthalate co-treated with butylbenzyl phthalate] affects the expression of APLP1 mRNA (PMID 39150890)
- [diethyl phthalate co-treated with Diethylhexyl Phthalate co-treated with diisononyl phthalate co-treated with the compound co-treated with diisobutyl phthalate co-treated with butylbenzyl phthalate] affects the expression of APLP2 mRNA (PMID 39150890)
- [the compound co-treated with Nanotubes, Carbon] results in decreased expression of APOA4 protein (PMID 38285958)
- [diethyl phthalate co-treated with Diethylhexyl Phthalate co-treated with diisononyl phthalate co-treated with the compound co-treated with diisobutyl phthalate co-treated with butylbenzyl phthalate] affects the expression of APOE mRNA (PMID 39150890)
- [diethyl phthalate co-treated with Diethylhexyl Phthalate co-treated with diisononyl phthalate co-treated with the compound co-treated with diisobutyl phthalate co-treated with butylbenzyl phthalate] affects the expression of AQP7 mRNA (PMID 39150890)
- AR protein results in increased susceptibility to the compound (PMID 25434310)
- the compound promotes the reaction [Dihydrotestosterone results in decreased localization of AR protein] (PMID 36308879)
- [diethyl phthalate co-treated with Diethylhexyl Phthalate co-treated with diisononyl phthalate co-treated with the compound co-treated with diisobutyl phthalate co-treated with butylbenzyl phthalate] affects the expression of ARHGAP18 mRNA (PMID 39150890)
- [diethyl phthalate co-treated with Diethylhexyl Phthalate co-treated with diisononyl phthalate co-treated with the compound co-treated with diisobutyl phthalate co-treated with butylbenzyl phthalate] affects the expression of ARHGAP6 mRNA (PMID 39150890)
- [diethyl phthalate co-treated with Diethylhexyl Phthalate co-treated with diisononyl phthalate co-treated with the compound co-treated with diisobutyl phthalate co-treated with butylbenzyl phthalate] affects the expression of ARHGEF2 mRNA (PMID 39150890)
- [diethyl phthalate co-treated with Diethylhexyl Phthalate co-treated with diisononyl phthalate co-treated with the compound co-treated with diisobutyl phthalate co-treated with butylbenzyl phthalate] affects the expression of ARRDC3 mRNA (PMID 39150890)
- [diethyl phthalate co-treated with Diethylhexyl Phthalate co-treated with diisononyl phthalate co-treated with the compound co-treated with diisobutyl phthalate co-treated with butylbenzyl phthalate] affects the expression of ARRDC4 mRNA (PMID 39150890)
- [diethyl phthalate co-treated with Diethylhexyl Phthalate co-treated with diisononyl phthalate co-treated with the compound co-treated with diisobutyl phthalate co-treated with butylbenzyl phthalate] affects the expression of ARXES2 mRNA (PMID 39150890)
- [diethyl phthalate co-treated with Diethylhexyl Phthalate co-treated with diisononyl phthalate co-treated with the compound co-treated with diisobutyl phthalate co-treated with butylbenzyl phthalate] affects the expression of ATF3 mRNA (PMID 39150890)
- [bisphenol A co-treated with Diethylhexyl Phthalate co-treated with diethyl phthalate co-treated with diisononyl phthalate co-treated with di-n-octyl phthalate co-treated with the compound co-treated with butylbenzyl phthalate co-treated with diisodecyl phthalate] results in increased expression of ATF4 mRNA (PMID 37364641)
- 4-phenylbutyric acid inhibits the reaction [the compound results in increased expression of ATF6 protein] (PMID 26804720)
- 3-methyladenine affects the reaction [the compound results in increased expression of ATG5 protein] (PMID 37277016)
- [diethyl phthalate co-treated with Diethylhexyl Phthalate co-treated with diisononyl phthalate co-treated with the compound co-treated with diisobutyl phthalate co-treated with butylbenzyl phthalate] affects the expression of ATP10D mRNA (PMID 39150890)
- [diethyl phthalate co-treated with Diethylhexyl Phthalate co-treated with diisononyl phthalate co-treated with the compound co-treated with diisobutyl phthalate co-treated with butylbenzyl phthalate] affects the expression of B3GLCT mRNA (PMID 39150890)
- [diethyl phthalate co-treated with the compound co-treated with diisobutyl phthalate co-treated with Diethylhexyl Phthalate co-treated with butylbenzyl phthalate co-treated with diisononyl phthalate] results in decreased expression of BAD mRNA (PMID 39947446)
- [bisphenol A co-treated with Diethylhexyl Phthalate co-treated with diethyl phthalate co-treated with diisononyl phthalate co-treated with di-n-octyl phthalate co-treated with the compound co-treated with butylbenzyl phthalate co-treated with diisodecyl phthalate] results in increased expression of BAK1 mRNA (PMID 37364641)
- AKT activator SC79 inhibits the reaction [the compound results in increased expression of BAX protein] (PMID 30952838)
- [bisphenol A co-treated with Diethylhexyl Phthalate co-treated with the compound co-treated with butylbenzyl phthalate co-treated with diethyl phthalate co-treated with di-n-octyl phthalate co-treated with diisodecyl phthalate co-treated with diisononyl phthalate] results in increased expression of BAX protein (PMID 35739755)
- [bisphenol A co-treated with Diethylhexyl Phthalate co-treated with diethyl phthalate co-treated with diisononyl phthalate co-treated with di-n-octyl phthalate co-treated with the compound co-treated with butylbenzyl phthalate co-treated with diisodecyl phthalate] results in increased expression of BAX protein (PMID 37364641)
- DDIT3 protein promotes the reaction [the compound results in increased expression of BAX protein] (PMID 26804720)
- the compound promotes the reaction [Diethylhexyl Phthalate results in increased expression of BAX protein] (PMID 33091774)
- [Diethylhexyl Phthalate co-treated with the compound] results in increased expression of BAX mRNA (PMID 33091774)
- [diethyl phthalate co-treated with the compound co-treated with diisobutyl phthalate co-treated with Diethylhexyl Phthalate co-treated with butylbenzyl phthalate co-treated with diisononyl phthalate] results in increased expression of BAX mRNA (PMID 37021957)
- [diethyl phthalate co-treated with Diethylhexyl Phthalate co-treated with the compound co-treated with diisononyl phthalate co-treated with diisobutyl phthalate co-treated with butylbenzyl phthalate] results in decreased expression of BAX mRNA (PMID 28013214)
- MK 2206 inhibits the reaction [AKT activator SC79 inhibits the reaction [the compound results in increased expression of BAX protein]] (PMID 30952838)
- [diethyl phthalate co-treated with Diethylhexyl Phthalate co-treated with diisononyl phthalate co-treated with the compound co-treated with diisobutyl phthalate co-treated with butylbenzyl phthalate] affects the expression of BCAM mRNA (PMID 39150890)
- AKT activator SC79 inhibits the reaction [the compound results in decreased expression of BCL2 protein] (PMID 30952838)
- [bisphenol A co-treated with Diethylhexyl Phthalate co-treated with the compound co-treated with butylbenzyl phthalate co-treated with diethyl phthalate co-treated with di-n-octyl phthalate co-treated with diisodecyl phthalate co-treated with diisononyl phthalate] results in decreased expression of BCL2 protein (PMID 35739755)
- [bisphenol A co-treated with Diethylhexyl Phthalate co-treated with diethyl phthalate co-treated with diisononyl phthalate co-treated with di-n-octyl phthalate co-treated with the compound co-treated with butylbenzyl phthalate co-treated with diisodecyl phthalate] results in decreased expression of BCL2 protein (PMID 37364641)
- DDIT3 protein promotes the reaction [the compound results in decreased expression of BCL2 protein] (PMID 26804720)
- the compound promotes the reaction [Diethylhexyl Phthalate results in decreased expression of BCL2 protein] (PMID 33091774)
- [Diethylhexyl Phthalate co-treated with the compound] results in decreased expression of BCL2 mRNA (PMID 33091774)
- [diethyl phthalate co-treated with the compound co-treated with diisobutyl phthalate co-treated with Diethylhexyl Phthalate co-treated with butylbenzyl phthalate co-treated with diisononyl phthalate] results in increased expression of BCL2 mRNA (PMID 37021957)
- [diethyl phthalate co-treated with Diethylhexyl Phthalate co-treated with the compound co-treated with diisononyl phthalate co-treated with diisobutyl phthalate co-treated with butylbenzyl phthalate] results in increased expression of BCL2 mRNA (PMID 28013214)
- MK 2206 inhibits the reaction [AKT activator SC79 inhibits the reaction [the compound results in decreased expression of BCL2 protein]] (PMID 30952838)
- [diethyl phthalate co-treated with the compound co-treated with diisobutyl phthalate co-treated with Diethylhexyl Phthalate co-treated with butylbenzyl phthalate co-treated with diisononyl phthalate] results in increased expression of BCL2L10 mRNA (PMID 37021957)
- [diethyl phthalate co-treated with Diethylhexyl Phthalate co-treated with diisononyl phthalate co-treated with the compound co-treated with diisobutyl phthalate co-treated with butylbenzyl phthalate] affects the expression of BCL6 mRNA (PMID 39150890)
- [alpha-Tocopherol co-treated with Nimodipine] inhibits the reaction [the compound results in decreased expression of BDNF protein] (PMID 30776390)
- [diethyl phthalate co-treated with Diethylhexyl Phthalate co-treated with diisononyl phthalate co-treated with the compound co-treated with diisobutyl phthalate co-treated with butylbenzyl phthalate] affects the expression of BDNF mRNA (PMID 39150890)
- 3-methyladenine affects the reaction [the compound results in increased expression of BECN1 protein] (PMID 37277016)
- the compound inhibits the reaction [NOTCH2 protein alternative form binds to BECN1 protein] (PMID 37277016)
- Melatonin inhibits the reaction [the compound results in increased expression of BECN1 protein] (PMID 37277016)
- [diethyl phthalate co-treated with Diethylhexyl Phthalate co-treated with diisononyl phthalate co-treated with the compound co-treated with diisobutyl phthalate co-treated with butylbenzyl phthalate] affects the expression of BEX2 mRNA (PMID 39150890)
- [diethyl phthalate co-treated with Diethylhexyl Phthalate co-treated with diisononyl phthalate co-treated with the compound co-treated with diisobutyl phthalate co-treated with butylbenzyl phthalate] affects the expression of BHLHE40 mRNA (PMID 39150890)
- [diethyl phthalate co-treated with Diethylhexyl Phthalate co-treated with diisononyl phthalate co-treated with the compound co-treated with diisobutyl phthalate co-treated with butylbenzyl phthalate] affects the expression of BHLHE41 mRNA (PMID 39150890)
- [diethyl phthalate co-treated with Diethylhexyl Phthalate co-treated with diisononyl phthalate co-treated with the compound co-treated with diisobutyl phthalate co-treated with butylbenzyl phthalate] affects the expression of BHMT mRNA (PMID 39150890)
- [diethyl phthalate co-treated with Diethylhexyl Phthalate co-treated with diisononyl phthalate co-treated with the compound co-treated with diisobutyl phthalate co-treated with butylbenzyl phthalate] affects the expression of BID mRNA (PMID 39150890)
- Nimodipine inhibits the reaction [the compound results in decreased expression of BIRC5 protein] (PMID 33336902)
- [diethyl phthalate co-treated with Diethylhexyl Phthalate co-treated with diisononyl phthalate co-treated with the compound co-treated with diisobutyl phthalate co-treated with butylbenzyl phthalate] affects the expression of BNIP3 mRNA (PMID 39150890)
- [diethyl phthalate co-treated with the compound co-treated with diisobutyl phthalate co-treated with Diethylhexyl Phthalate co-treated with butylbenzyl phthalate co-treated with diisononyl phthalate] results in decreased expression of BOK mRNA (PMID 39947446)
- [diethyl phthalate co-treated with Diethylhexyl Phthalate co-treated with diisononyl phthalate co-treated with the compound co-treated with diisobutyl phthalate co-treated with butylbenzyl phthalate] affects the expression of BRSK1 mRNA (PMID 39150890)
- [diethyl phthalate co-treated with Diethylhexyl Phthalate co-treated with diisononyl phthalate co-treated with the compound co-treated with diisobutyl phthalate co-treated with butylbenzyl phthalate] affects the expression of BTG2 mRNA (PMID 39150890)
- [diethyl phthalate co-treated with Diethylhexyl Phthalate co-treated with diisononyl phthalate co-treated with the compound co-treated with diisobutyl phthalate co-treated with butylbenzyl phthalate] affects the expression of BZW1 mRNA (PMID 39150890)
- [diethyl phthalate co-treated with Diethylhexyl Phthalate co-treated with the compound co-treated with diisobutyl phthalate co-treated with diisononyl phthalate co-treated with butylbenzyl phthalate] affects the expression of and affects the secretion of C5 protein (PMID 38954831)
- [the compound co-treated with Ovalbumin] results in increased expression of CALCA protein (PMID 38157815)
- the compound promotes the reaction [OVAL protein results in increased expression of CALCA protein] (PMID 32446102)
- olcegepant inhibits the reaction [[the compound co-treated with Ovalbumin] results in increased expression of CALCA protein] (PMID 38157815)
- [diethyl phthalate co-treated with Diethylhexyl Phthalate co-treated with diisononyl phthalate co-treated with the compound co-treated with diisobutyl phthalate co-treated with butylbenzyl phthalate] affects the expression of CAMKK1 mRNA (PMID 39150890)
- [diethyl phthalate co-treated with Diethylhexyl Phthalate co-treated with diisononyl phthalate co-treated with the compound co-treated with diisobutyl phthalate co-treated with butylbenzyl phthalate] affects the expression of CAND2 mRNA (PMID 39150890)
- Melatonin inhibits the reaction [the compound results in increased activity of CASP12 protein] (PMID 30910607)
- [diethyl phthalate co-treated with the compound co-treated with diisobutyl phthalate co-treated with Diethylhexyl Phthalate co-treated with butylbenzyl phthalate co-treated with diisononyl phthalate] results in increased expression of CASP2 mRNA (PMID 37021957)
- [1,3-bis(4-hydroxyphenyl)-4-methyl-5-(4-(2-piperidinylethoxy)phenol)-1H-pyrazole co-treated with the compound] results in increased activity of CASP3 protein (PMID 27581038)
- 2-chloro-5-nitrobenzanilide promotes the reaction [the compound results in increased activity of CASP3 protein] (PMID 27581038)
- 4-(2-phenyl-5,7-bis(trifluoromethyl)pyrazolo(1,5-a)pyrimidin-3-yl)phenol promotes the reaction [the compound results in increased activity of CASP3 protein] (PMID 27581038)
- AKT activator SC79 inhibits the reaction [the compound results in increased cleavage of CASP3 protein] (PMID 30952838)
- [alpha-Tocopherol co-treated with Nimodipine] inhibits the reaction [the compound results in increased expression of CASP3 protein] (PMID 30776390)
- alpha-Tocopherol inhibits the reaction [the compound results in increased expression of CASP3 protein] (PMID 30776390, 31712109)
- [bisphenol A co-treated with Diethylhexyl Phthalate co-treated with the compound co-treated with butylbenzyl phthalate co-treated with diethyl phthalate co-treated with di-n-octyl phthalate co-treated with diisodecyl phthalate co-treated with diisononyl phthalate] results in increased expression of CASP3 protein (PMID 35739755)
- Curcumin inhibits the reaction [the compound results in increased expression of CASP3 protein] (PMID 31712109, 33729022)
- the compound promotes the reaction [Diethylhexyl Phthalate results in increased cleavage of CASP3 protein] (PMID 33091774)
- the compound promotes the reaction [Diethylhexyl Phthalate results in increased expression of CASP3 mRNA] (PMID 33091774)
- the compound results in increased expression of and results in increased activity of CASP3 protein (PMID 29029336)
- [Diethylhexyl Phthalate co-treated with the compound co-treated with butylbenzyl phthalate co-treated with 4-nonylphenol co-treated with 4-tert-octylphenol] results in increased activity of CASP3 protein (PMID 28611354)
- [Diethylhexyl Phthalate co-treated with the compound co-treated with butylbenzyl phthalate co-treated with 4-nonylphenol co-treated with 4-tert-octylphenol] results in increased expression of and results in increased activity of CASP3 protein (PMID 29029336)
- Diethylhexyl Phthalate promotes the reaction [the compound results in increased cleavage of CASP3 protein] (PMID 33091774)
- [diethyl phthalate co-treated with the compound co-treated with Diethylhexyl Phthalate co-treated with butylbenzyl phthalate co-treated with diisobutyl phthalate co-treated with diisononyl phthalate] results in decreased expression of CASP3 mRNA (PMID 37839492)
- [diethyl phthalate co-treated with the compound co-treated with diisobutyl phthalate co-treated with Diethylhexyl Phthalate co-treated with butylbenzyl phthalate co-treated with diisononyl phthalate] results in decreased expression of CASP3 mRNA (PMID 39947446)
- ESR1 protein affects the reaction [the compound results in increased activity of CASP3 protein] (PMID 27581038)

Compound: Dibutyl Phthalate (MeSH D003993)
